RNF40 (Homo sapiens): relations recorded in Comparative Toxicogenomics Database
Gene-to-gene relations here were derived automatically, often by joining two papers through a shared chemical. They need not mean that one gene acts on the other.

RNF40 is affected by 2,2',4,4'-Tetrabromodiphenyl ether [PMID 31675489]; 2,4,6-tribromophenol [PMID 31675489]; 2,4-dibromophenyl 2,4,6-tribromophenyl ether [PMID 31675489]; 2-methylcholine [PMID 21179406]; 3,3',5,5'-tetrabromobisphenol A [PMID 31675489]; 4,4'-sulfonyldiphenol [PMID 31601247]; CGP 52608 [PMID 28238834]; N(alpha)-methyl-L-tryptophan [PMID 31054353]; Selenium [PMID 19244175]; aflatoxin B1 [PMID 27153756]; aristolochic acid A [PMID 33212167]; benzo[a]pyrene [PMID 22316170]; bisphenol A [PMID 31675489]; cadmium atom [PMID 35301059]; caffeine [PMID 35688186]; decabromodiphenyl ether [PMID 31675489]; disodium selenite [PMID 18175754]; doxorubicin [PMID 29803840]; ivermectin [PMID 32959892]; ozone [PMID 35430440]; silicon dioxide [PMID 34973136]; sodium arsenite [PMID 22714537, 33939924]; tetrahydropalmatine [PMID 20109541]; urethane [PMID 28818685]; valproic acid [PMID 17292431, 25979313, 29154799].
RNF40 is in a complex with CAPRIN1; RORA.